CMP-3-deoxy-D-manno-octulosonate biosynthesis in Chlorobium limicola (strain DSM 245 / NBRC 103803 / 6330)

Class: Nucleotide-sugar biosynthesis

Sub-pathway: CMP-3-deoxy-D-manno-octulosonate from 3-deoxy-D-manno-octulosonate and CTP
Step 1 of 1: 3-deoxy-manno-octulosonate cytidylyltransferase, gene kdsB (Clim_2038), UniProt B3EG58, EC 2.7.7.38
  3-deoxy-alpha-D-manno-oct-2-ulosonate + CTP = CMP-3-deoxy-beta-D-manno-octulosonate + diphosphate [RHEA:23448]
  Location: Cytoplasm
  Function: Activates KDO (a required 8-carbon sugar) for incorporation into bacterial lipopolysaccharide in Gram-negative bacteria.
  Evidence for the pathway: by sequence model
